Dibenzo[a,h]pyrene
KEGG compound C19222
Also called: 3,4:8,9-Dibenzopyrene

[Properties]
Formula: C24H14
Exact mass: 302.1096
Mol weight: 302.368

[Cross-references]
CAS: 189-64-0
PubChem: 124489894
ChEBI: 82313
